THIS-COAMP-MONOMER (cpd29591) in ModelSEED biochemistry

Formed in:
- ATP + THIS-MONOMER <=> PPi + THIS-COAMP-MONOMER (rxn29007)
Consumed in:
- L-Cysteine + THIS-COAMP-MONOMER <=> AMP + L-Alanine + THIS-COSH-MONOMER (rxn29008)